Possible Homo sapiens genes, matched automatically to the figure's text: KEAP1, APC, ME1, G6PD, CTLA4, IDH1, ADO
Possible Mus musculus genes, matched automatically to the figure's text: Keap1, Apc, Me1, Ctla4, Idh1, Ado

Caption: ROS and the tumor microenvironment. (1) Within the tumor microenvironment, tumor cells are able to survive by presenting oncogenic mutations such as that generated by Nrf2. (a) In the tumor cell cytosol, increased ROS levels prevent Nrf2 degradation mediated by Kelch-like ECH-associated protein 1 (KEAP1). (b) In the absence of ROS, Nrf2 will be degraded via the ubiquitin proteasome pathway. (c) When separated from KEAP1, Nrf2 translocates to the nucleus of the tumor cell where, together with Maf proteins, it binds to the antioxidant response element (ARE) and allows the expression of genes that code for the generation of antioxidant enzymes. (d) The tumor cell expresses NADPH-generating enzymes such as ME1, IDH1, and G6PD. (2) (a) Treg cells are susceptible to ROS-induced death. (b) A dead Treg cell will give way to the release of ATP. (c) ATP will be metabolized to adenosine (ADO) by CD39 AND CD73 of another Treg cell. (d) The generation of ADO is one of the suppression mechanisms of the antitumor immune response promoted by Treg cells because of the binding to the A2AR of effector T lymphocytes (Teff) and APCs as it generates immunosuppressive signals.
Paper: Ozone Pollution, Oxidative Stress, Regulatory T Cells and Antioxidants. Selva Rivas-Arancibia, et al. Antioxidants (Basel). 2022 Aug;11(8):1553. PMC9405302, F5
Pathway figure: Ozone Pollution, Oxidative Stress, Regulatory T Cells and Antioxidants
